MNXR151372: chlorophyllide-a:NADP+ oxidoreductase

Reaction: H(+) + NADPH + Divinylprotochlorophyllide = NADP(+) + Protochlorophyllide
Mass and charge balanced.
Compounds:
- H(+) (MNXM1; mnx:PROTON), H, charge 1, SMILES [H+]
- NADPH (MNXM738702; chebi:57783), C21H26N7O17P3, charge -4, SMILES NC(=O)C1=CN([C@@H]2O[C@H](COP(=O)([O-])OP(=O)([O-])OC[C@H]3O[C@@H](N4C=NC5=C4N=CN=C5N)[C@H](OP(=O)([O-])[O-])[C@@H]3O)[C@@H](O)[C@H]2O)C=CC1
- Divinylprotochlorophyllide (MNXM741308; seedM:cpd08631), C35H29MgN4O5, charge -1, SMILES C=CC1=C(C)C2=N/C1=C\C1=C(C)C3=C4/C(=C5\N=C(/C=C6/C(C)=C(C=C)/C(=C/2)N6[Mg]N14)C(C)=C5CCC(=O)[O-])[C@@H](C(=O)OC)C3=O
- NADP(+) (MNXM5; chebi:58349), C21H25N7O17P3, charge -3, SMILES NC(=O)C1=CC=C[N+]([C@@H]2O[C@H](COP(=O)([O-])OP(=O)([O-])OC[C@H]3O[C@@H](N4C=NC5=C4N=CN=C5N)[C@H](OP(=O)([O-])[O-])[C@@H]3O)[C@@H](O)[C@H]2O)=C1
- Protochlorophyllide (MNXM738917; seedM:cpd01845), C35H31MgN4O5, charge -1, SMILES C=CC1=C(C)/C2=C/C3=N/C(=C4\C5=C(C(=O)[C@@H]4C(=O)OC)C(C)=C4/C=C6\N=C(/C=C/1N2[Mg]N45)C(C)=C6CC)C(CCC(=O)[O-])=C3C
EC numbers: 1.3.1.75 (3,8-divinyl protochlorophyllide a 8-vinyl-reductase (NADPH))

The same reaction in each source database:
- ModelSEED rxn04705 (chlorophyllide-a:NADP+ oxidoreductase; R06896): NADPH + H+ + Divinylprotochlorophyllide = NADP + Protochlorophyllide
